Organism: Ralstonia
Source: RegPrecise 3
Regulator type: Transcription factor
Regulation mode: repressor
Genomes: Cupriavidus taiwanensis (10 genes); Ralstonia eutropha JMP134 (11 genes); Ralstonia metallidurans CH34 (11 genes); Ralstonia eutropha H16 (10 genes)
Most common sites: TCTAAACGTATAGACGTATAGG, CCTATACGTCTATACGTTTAGA, CCTATACGTCTATACGTGTAGA, TCTACACGTATAGACGTATAGG

Regulated gene orthologs, most conserved first:
- phnG (Methylphosphonate degradation complex, carbon-phosphorus lyase subunit PhnG): 4 of 4 genomes (RALTA_B1191, Reut_B4186, Rmet_0766, H16_B1288)
- phnH (Methylphosphonate degradation complex, carbon-phosphorus lyase subunit PhnH): 4 of 4 genomes (RALTA_B1190, Reut_B4187, Rmet_0765, H16_B1287)
- phnI (Methylphosphonate degradation complex, carbon-phosphorus lyase subunit PhnI): 4 of 4 genomes (RALTA_B1189, Reut_B4188, Rmet_0764, H16_B1286)
- phnJ (Methylphosphonate degradation complex, carbon-phosphorus lyase subunit PhnJ): 4 of 4 genomes (RALTA_B1188, Reut_B4189, Rmet_0763, H16_B1285)
- phnK (Methylphosphonate degradation complex, carbon-phosphorus lyase subunit PhnK): 4 of 4 genomes (RALTA_B1187, Reut_B4190, Rmet_0762, H16_B1284)
- phnL (Methylphosphonate degradation complex, carbon-phosphorus lyase subunit PhnL): 4 of 4 genomes (RALTA_B1186, Reut_B4191, Rmet_0761, H16_B1283)
- phnM (Alpha-D-ribose-1-methylphosphonate-5-triphosphate hydrolase): 4 of 4 genomes (RALTA_B1185, Reut_B4184, Rmet_0768, H16_B1282)
- phnF (Transcriptional regulator for phosphonate utilization, GntR family): 4 of 4 genomes (RALTA_B1192, Reut_B4185, Rmet_0767, H16_B1289)
- rcsF (Protein RcsF involved in phosphonates utilization): 4 of 4 genomes (RALTA_B1193, Reut_B4183, Rmet_0769, H16_B1290)
- phnN (Ribose 1,5-bisphosphokinase activity (phosphoribosyl diphosphate forming)): 4 of 4 genomes (RALTA_B1194, Reut_B4182, Rmet_0770, H16_B1291)

Regulog: PhnF - Ralstonia
Biological process: Phosphonate utilization
Regulator family: GntR/Others
